# T-box(Asn) regulon

Organism: Lactobacillus delbrueckii subsp. bulgaricus ATCC BAA-365
Source: RegPrecise 3
Regulator type: RNA regulatory element
Size: 2 genes in 1 operons
Method: comparative genomics reconstruction; positions are relative to the first gene's start codon

Regulated operons:
Operon asnA-asnS
  Element: GTCAAAAGATGAGAA... at -303 (score 91.7)
  asnA (LBUL_1110): Aspartate--ammonia ligase (EC 6.3.1.1)
  asnS (LBUL_1111): Asparaginyl-tRNA synthetase (EC 6.1.1.22)

Biological process: Amino acid metabolism
Effector: Asn-tRNA
Regulator family: RF00230
Regulog: T-box(Asn) - Lactobacillaceae
